Glutamate metabolism in an organism that the file does not name
Subsystem of Published model iRS605_fixed, a genome-scale metabolic model of an organism that the file does not name. It holds 4 reactions.
The model file names no subsystems; reactions are grouped by the subsystem or pathway that their identifiers have in BiGG, VMH, KEGG or MetaCyc, so a group may be only a fragment of its pathway.

reaction | equation | compartment | EC | gene rule | PMID
glutamine synthetase | ATP + L-Glutamate + Ammonium → ADP + L-Glutamine + H+ + Phosphate | cytosol | 6.3.1.2 | - | -
glutamate synthase (NADH2) | 2-Oxoglutarate + L-Glutamine + H+ + NADH → 2 L-Glutamate + NAD+ | cytosol | 1.4.1.14 | - | -
glutamate decarboxylase | L-Glutamate + H+ → 4-Aminobutanoate + CO2 | cytosol | 4.1.1.15 | - | -
glutamate dehydrogenase (NADP) | L-Glutamate + H2O + NADP+ ⇌ 2-Oxoglutarate + H+ + NADPH + Ammonium | cytosol | 1.4.1.13, 1.4.1.3, 1.4.1.4 | - | -